CellML model: Modelling the Population Dynamics of Immune Responses to Persistent Viruses

Publication: PMID 8600540

This model is currently non-functional in existing CellML tools.
Although advances in molecular techniques have lead to the elucidation of data on the mechanisms of immune recognition, still little is known about the population dynamics of the immune response. This is where mathematical models will begin to play an important role. For example in HIV infection, mathematical models have been developed to describe the slow decline in CD4+ cells over many years, the interaction between HIV and other opportunistic infections, the emergence of drug-resistant viruses, and the consequences of antigenic diversity and viral evolution during single infections. In the study described here, Nowak and Bangham develop a mathematical framework for viral replication and immune responses (see below). In particular they focus on virus-host cell interaction and the consequences of immune responses on virus load and antigenic diversity.
The paper presents three models: The first is a simple model which represents the interaction between a replicating virus and host cells; the second model includes immune responses against infected cells; and in the third model the virus mutates, both in terms of replication ability and escape from immune responses. The author's approach was to consider the simplest models and to explore the relation between antiviral immune responses, viral load, and virus diversity.
The first is a simple model which represents the interaction between a replicating virus and host cells;
the second model includes immune responses against infected cells;
and in the third model the virus mutates, both in terms of replication ability and escape from immune responses.
The model has been described here in CellML (the raw CellML description of the Nowak and Bangham 1996 model can be downloaded in various formats as described in ).
The complete original paper reference is cited below:
Population Dynamics of Immune Responses to Persistent Viruses, Martin A. Nowak and Charles R. M. Bangham, 1996, Science , 272, 74-79. ( A PDF version of the article is available on the Science website.) PubMed ID: 8600540

Component x
  values: lamda = 1 first order rate constant, d = 0.01 first order rate constant
  d(x)/dtime = lamda - (d * x + beta * x * v)
Component y
  values: a = 0.5 first order rate constant
  d(y)/dtime = beta * x * v - (a * y + p * y * z)
Component v
  d(v)/dtime = k * y - u * v
Component z
  d(z)/dtime = c * y * z - b * z
Component kinetic_parameters
  values: beta = 0.05 first order rate constant